Organism: Schizosaccharomyces pombe (strain 972 / ATCC 24843) (Fission yeast)

Sub-pathway: sirohydrochlorin from precorrin-2
Step 1 of 1: Siroheme biosynthesis protein met8, gene met8, UniProt O14172, EC 1.3.1.76, 4.99.1.4
  precorrin-2 + NAD(+) = sirohydrochlorin + NADH + 2 H(+) [RHEA:15613]
  siroheme + 2 H(+) = sirohydrochlorin + Fe(2+) [RHEA:24360]
  Location: Cytoplasm. Nucleus
  Function: Catalyzes the conversion of precorrin-2 into siroheme. This reaction consist of the NAD-dependent oxidation of precorrin-2 into sirohydrochlorin and its subsequent ferrochelation into siroheme (By similarity).

Sub-pathway: siroheme from sirohydrochlorin
Step 1 of 1: Siroheme biosynthesis protein met8, gene met8, UniProt O14172, EC 1.3.1.76, 4.99.1.4
  precorrin-2 + NAD(+) = sirohydrochlorin + NADH + 2 H(+) [RHEA:15613]
  siroheme + 2 H(+) = sirohydrochlorin + Fe(2+) [RHEA:24360]
  Location: Cytoplasm. Nucleus

Pathway: siroheme biosynthesis (porphyrin-containing compound metabolism) in Schizosaccharomyces pombe (strain 972 / ATCC 24843) (Fission yeast).
